1,4-dihydroxy-6-naphthoate biosynthesis II (MetaCyc pathway; reactions matched in BKMS-react)

- cyclic dehypoxanthinyl futalosine synthase (EC 1.21.98.1): dehypoxanthine futalosine + S-adenosyl-L-methionine = cyclic dehypoxanthinyl futalosine + 5'-deoxyadenosine + L-methionine
   note: natural substrates
   ids: KEGG R08588; MetaCyc RXN-10620; BRENDA BR50934
- aminodeoxyfutalosine synthase (EC 2.5.1.120): S-adenosyl-L-methionine + 3-[(1-carboxyvinyl)oxy]benzoate + H2O = 6-amino-6-deoxyfutalosine + L-methionine + HCO3-
   note: natural substrates
   ids: MetaCyc RXN-15264; BRENDA BR50963
- chorismate dehydratase (EC 4.2.1.151): chorismate = 3-[(1-carboxyvinyl)oxy]benzoate + H2O
   note: natural substrates
   ids: MetaCyc RXN-12345; BRENDA BR51004
-  (EC 4.1.99.M7): cyclic dehypoxanthine futalosine = 1,4-dihydroxy-6-naphthoate + dihydroxyacetone
   note: natural substrates
   ids: MetaCyc RXN-10622
- methylthioadenosine nucleosidase (EC 3.2.2.16) [Arabidopsis thaliana MTN1]; futalosine hydrolase (EC 3.2.2.26); aminodeoxyfutalosine nucleosidase (EC 3.2.2.30): 6-amino-6-deoxyfutalosine + H2O = dehypoxanthine futalosine + adenine
   note: natural substrates
   ids: MetaCyc RXN-12346; BRENDA BR50990,BS430835
Gene names in square brackets are Swiss-Prot proteins with that EC number.